MNXR130387: fructose-bisphosphate aldolase

Reaction: beta-D-fructose 1,6-bisphosphate (MNXM1364229) + ferricyanide (MNXM729731) = D-glyceraldehyde 3-phosphate (MNXM1372045) + 2,3-dioxopropyl phosphate (MNXM5788) + ferrocyanide (MNXM729733)
Not balanced or not checked.
EC numbers: 4.1.2.13 (fructose-bisphosphate aldolase)

The same reaction in each source database:
- SABIO-RK 11291: D-Fructose 1,6-bisphosphate + Hexacyanoferrate(III) = D-Glyceraldehyde 3-phosphate + Hexacyanoferrate(II) + Hydroxypyruvaldehyde phosphate
